A lipid-related gene of Arabidopsis thaliana (LIPID MAPS Proteome Database).

Similarity: Contains TLC (TRAM/LAG1/CLN8) domain.
GO component: integral component of membrane (IEA)
Domains: TRAM/LAG1/CLN8 homology domain

Together, these records describe AT1G21790, TRAM, LAG1 and CLN8 (TLC) lipid-sensing domain containing protein (Arabidopsis thaliana).